Curated chemical-gene interactions, Comparative Toxicogenomics Database
Organism: Danio rerio

The compound results in increased expression of protein:
- fshb, lhb (PMID 38381479)

Interactions in context:
- [Polystyrenes co-treated with the compound] results in increased expression of CYP17A2 mRNA (PMID 38381479)
- [Polystyrenes co-treated with the compound] results in increased expression of ESR2B mRNA (PMID 38381479)
- Polystyrenes inhibits the reaction [the compound results in increased expression of FSHB protein] (PMID 38381479)
- [Polystyrenes co-treated with the compound] results in increased expression of HSD17B1 mRNA (PMID 38381479)
- Polystyrenes inhibits the reaction [the compound results in increased expression of LHB protein] (PMID 38381479)
- [Polystyrenes co-treated with the compound] results in increased expression of VTG1 mRNA (PMID 38381479)
- [Polystyrenes co-treated with the compound] results in increased expression of VTG2 mRNA (PMID 38381479)

Effects on cell and tissue processes:
- the compound affects estradiol secretion, in Blood, Serum (PMID 38381479)
- Polystyrenes affects the reaction [the compound affects estradiol secretion], in Blood, Serum (PMID 38381479)
- [Polystyrenes co-treated with the compound] results in decreased hatching, in Oocytes (PMID 38381479)
- [Polystyrenes co-treated with the compound] affects larval development, in Oocytes (PMID 38381479)
- the compound results in increased negative regulation of male gonad development, in Gonads, Testis (PMID 38381479)
- Polystyrenes promotes the reaction [the compound results in increased negative regulation of male gonad development], in Gonads, Testis (PMID 38381479)
- the compound affects regulation of oocyte development, in Gonads (PMID 38381479)
- Polystyrenes promotes the reaction [the compound affects regulation of oocyte development], in Gonads (PMID 38381479)

Compound: homosalate (MeSH C060446)
